D-ribose degradation in Serratia proteamaculans (strain 568)

Class: Carbohydrate metabolism

Sub-pathway: D-ribose 5-phosphate from beta-D-ribopyranose
Step 1 of 2: D-ribose pyranase, gene rbsD (Spro_4901), UniProt A8GLK3, EC 5.4.99.62
  beta-D-ribopyranose = beta-D-ribofuranose [RHEA:25432]
  Location: Cytoplasm
  Function: Catalyzes the interconversion of beta-pyran and beta-furan forms of D-ribose.
  Evidence for the pathway: by sequence model
